Compound: 1-(5-Phospho-D-ribosyl)-ATP
KEGG compound C02739
Also called: Phosphoribosyl-ATP; N1-(5-Phospho-D-ribosyl)-ATP; 1-(5-Phosphoribosyl)-ATP; 1-(5-Phospho-beta-D-ribosyl)-ATP

Properties
- Formula: C15H25N5O20P4
- Exact mass: 719.0043
- Mol weight: 719.28

Reactions
- 1-(5-Phospho-D-ribosyl)-ATP + Diphosphate <=> ATP + 5-Phospho-alpha-D-ribose 1-diphosphate (R01071, EC 2.4.2.17)
- 1-(5-Phospho-D-ribosyl)-ATP + H2O <=> Phosphoribosyl-AMP + Diphosphate (R04035, EC 3.6.1.31)

Pathways
- Histidine metabolism (map00340)
- Metabolic pathways (map01100)
- Biosynthesis of secondary metabolites (map01110)
- Biosynthesis of amino acids (map01230)

Modules
- Histidine biosynthesis, PRPP => histidine (M00026)

Cross-references
- PubChem: 5699
- NIKKAJI: J608.031F
